Model: a Src-Tks5-Nck signalling pathway in invadopodia
Nck adaptor proteins link Tks5 to invadopodia actin regulation and ECM degradation. Stanley S. Stylli, et al. J Cell Sci. 2009 Aug 1;122(15):2727-2740. PMC2909319, Fig. 9

Model: a Src-Tks5-Nck signalling pathway in invadopodia. Interaction of tumour cells with the ECM activates Src and PtdIns(3,4)P2-dependent targeting of Tks5 to nascent invadopodia (). Phosphorylation of Tks5 at Y557/8 promotes the recruitment of Nck adaptor proteins via their SH2 domains. Nck-associated N-WASP (possibly linked via the intermediate WIP) activates Arp2/3-mediated actin network assembly, potentially facilitating protrusive and/or trafficking events. How and whether these processes are linked to ECM degradation is not known. Tks5 can also associate with N-WASP via its SH3 domains () or possibly, via Y619 and Grb2. Inhibitors of tyrosine phosphatases and actin polymerization provoke Y557 phosphorylation and Nck association.

Possible Homo sapiens genes, matched automatically to the figure's text: SRC, PI3, GRB2
